Air Pollutants (part 15 of 49)
Mus musculus, Comparative Toxicogenomics Database, MeSH D000393

- [Air Pollutants results in increased abundance of Particulate Matter] which results in decreased expression of FATP1 protein (PMID 39002939)
- [Air Pollutants results in increased abundance of Particulate Matter] which results in increased expression of FBF1 mRNA (PMID 32579111)
- [Air Pollutants results in increased abundance of [Ozone co-treated with Soot]] which results in decreased expression of FBLN1 mRNA (PMID 34911549)
- [Air Pollutants results in increased abundance of Ozone] which results in decreased expression of FBLN1 mRNA (PMID 34911549)
- [Air Pollutants results in increased abundance of Particulate Matter] which results in increased expression of FBLN2 mRNA (PMID 32579111, 34356074)
- [Air Pollutants results in increased abundance of Particulate Matter] which results in increased expression of FBLN5 mRNA (PMID 36008994)
- [Air Pollutants results in increased abundance of Particulate Matter] which results in decreased expression of FBP1 mRNA (PMID 32579111)
- [Air Pollutants results in increased abundance of [Ozone co-treated with Soot]] which results in increased expression of FBP2 mRNA (PMID 34911549)
- [Air Pollutants results in increased abundance of Particulate Matter] which results in increased expression of FBP2 mRNA (PMID 32780721)
- [Air Pollutants results in increased abundance of Particulate Matter] which results in increased expression of FBRSL1 mRNA (PMID 32579111)
- [Air Pollutants results in increased abundance of [Ozone co-treated with Soot]] which results in decreased expression of FBXL12 mRNA (PMID 34911549)
- [Air Pollutants results in increased abundance of Ozone] which results in decreased expression of FBXL12 mRNA (PMID 34911549)
- [Air Pollutants results in increased abundance of Particulate Matter] which results in increased expression of FBXL16 mRNA (PMID 32579111)
- [Air Pollutants results in increased abundance of Particulate Matter] which results in increased expression of FBXL18 mRNA (PMID 32579111)
- [Air Pollutants results in increased abundance of Particulate Matter] which results in increased expression of FBXL19 mRNA (PMID 32579111)
- [Air Pollutants results in increased abundance of Particulate Matter] which results in increased expression of FBXL20 mRNA (PMID 32579111)
- [Air Pollutants results in increased abundance of Ozone] which results in decreased expression of FBXL21 mRNA (PMID 27106289)
- [Air Pollutants results in increased abundance of Particulate Matter] which results in decreased expression of FBXL5 mRNA (PMID 29883952)
- [Air Pollutants results in increased abundance of [Ozone co-treated with Soot]] which results in decreased expression of FBXL7 mRNA (PMID 34911549)
- [Air Pollutants results in increased abundance of [Ozone co-treated with Soot]] which results in increased expression of FBXO2 mRNA (PMID 34911549)
- [Air Pollutants results in increased abundance of Ozone] which results in increased expression of FBXO2 mRNA (PMID 34911549)
- [Air Pollutants results in increased abundance of Particulate Matter] which results in increased expression of FBXO21 mRNA (PMID 32579111)
- [Air Pollutants results in increased abundance of [Ozone co-treated with Soot]] which results in decreased expression of FBXO30 mRNA (PMID 34911549)
- [Air Pollutants results in increased abundance of [Ozone co-treated with Soot]] which results in decreased expression of FBXO31 mRNA (PMID 34911549)
- [Air Pollutants results in increased abundance of Particulate Matter] which results in increased expression of FBXO31 mRNA (PMID 32579111)
- [Air Pollutants results in increased abundance of Ozone] which results in decreased expression of FBXO32 mRNA (PMID 27106289)
- [Air Pollutants results in increased abundance of [Ozone co-treated with Soot]] which results in increased expression of FBXO36 mRNA (PMID 34911549)
- [Air Pollutants results in increased abundance of Particulate Matter] which results in increased expression of FBXO41 mRNA (PMID 32579111)
- [Air Pollutants results in increased abundance of [Ozone co-treated with Soot]] which results in increased expression of FBXO43 mRNA (PMID 34911549)
- [Air Pollutants results in increased abundance of Ozone] which results in increased expression of FBXO43 mRNA (PMID 34911549)
- [Air Pollutants results in increased abundance of [Ozone co-treated with Soot]] which results in increased expression of FBXO5 mRNA (PMID 34911549)
- [Air Pollutants results in increased abundance of Ozone] which results in increased expression of FBXO5 mRNA (PMID 27106289, 34911549)
- [Air Pollutants results in increased abundance of Particulate Matter] which results in decreased expression of FBXO5 mRNA (PMID 36008994)
- [Air Pollutants results in increased abundance of [Ozone co-treated with Soot]] which results in increased expression of FCAMR mRNA (PMID 34911549)
- [Air Pollutants results in increased abundance of [Ozone co-treated with Soot]] which results in increased expression of FCER1G mRNA (PMID 34911549)
- [Air Pollutants results in increased abundance of [Ozone co-treated with Soot]] which results in decreased expression of FCER2A mRNA (PMID 34911549)
- [Air Pollutants results in increased abundance of Ozone] which results in decreased expression of FCER2A mRNA (PMID 34911549)
- [Air Pollutants results in increased abundance of [Ozone co-treated with Soot]] which results in increased expression of FCGR1 mRNA (PMID 34911549)
- [Air Pollutants results in increased abundance of Ozone] which results in increased expression of FCGR1 mRNA (PMID 34911549)
- [Air Pollutants results in increased abundance of Particulate Matter] which results in increased expression of FCGR1 mRNA (PMID 34356074)
- [Air Pollutants results in increased abundance of [Ozone co-treated with Soot]] which affects the expression of FCGR2B mRNA (PMID 34911549)
- [Air Pollutants results in increased abundance of Ozone] which results in increased expression of FCGR2B mRNA (PMID 34911549)
- [Air Pollutants results in increased abundance of [Ozone co-treated with Soot]] which results in increased expression of FCGR3 mRNA (PMID 34911549)
- [Air Pollutants results in increased abundance of Ozone] which results in increased expression of FCGR3 mRNA (PMID 34911549)
- [Air Pollutants results in increased abundance of Soot] which results in increased expression of FCGR3 mRNA (PMID 34911549)
- [Air Pollutants results in increased abundance of [Ozone co-treated with Soot]] which results in increased expression of FCGR4 mRNA (PMID 34911549)
- [Air Pollutants results in increased abundance of Soot] which results in increased expression of FCGR4 mRNA (PMID 34911549)
- [Air Pollutants results in increased abundance of [Ozone co-treated with Soot]] which results in decreased expression of FCGRT mRNA (PMID 34911549)
- [Air Pollutants results in increased abundance of Ozone] which results in decreased expression of FCGRT mRNA (PMID 34911549)
- [Air Pollutants results in increased abundance of Ozone] which results in decreased expression of FCHO2 mRNA (PMID 27106289)
- [Air Pollutants results in increased abundance of [Ozone co-treated with Soot]] which results in decreased expression of FCMR mRNA (PMID 34911549)
- [Air Pollutants results in increased abundance of Ozone] which results in decreased expression of FCNA mRNA (PMID 34911549)
- [Air Pollutants results in increased abundance of [Ozone co-treated with Soot]] which results in decreased expression of FCRL1 mRNA (PMID 34911549)
- [Air Pollutants results in increased abundance of [Ozone co-treated with Soot]] which affects the expression of FCRL2 mRNA (PMID 34911549)
- [Air Pollutants results in increased abundance of Particulate Matter] which results in increased expression of FCRL6 mRNA (PMID 39002939)
- [Air Pollutants results in increased abundance of [Ozone co-treated with Soot]] which results in decreased expression of FCRLA mRNA (PMID 34911549)
- [Air Pollutants results in increased abundance of Ozone] which results in decreased expression of FCRLA mRNA (PMID 34911549)
- [Air Pollutants results in increased abundance of [Ozone co-treated with Soot]] which results in increased expression of FDFT1 mRNA (PMID 34911549)
- [Air Pollutants results in increased abundance of Ozone] which results in increased expression of FDFT1 mRNA (PMID 27106289)
- [Air Pollutants results in increased abundance of Particulate Matter] which results in decreased expression of FDFT1 mRNA (PMID 29883952)
- [Air Pollutants results in increased abundance of Particulate Matter] which results in decreased expression of FDPS mRNA (PMID 29883952)
- [Air Pollutants results in increased abundance of Particulate Matter] which results in increased expression of FDPS mRNA (PMID 39002939)
- [Air Pollutants results in increased abundance of [Ozone co-treated with Soot]] which results in increased expression of FDX1 mRNA (PMID 34911549)
- [Air Pollutants results in increased abundance of Ozone] which results in increased expression of FDX1 mRNA (PMID 34911549)
- [Air Pollutants results in increased abundance of [Ozone co-treated with Soot]] which results in decreased expression of FECH mRNA (PMID 34911549)
- [Air Pollutants results in increased abundance of Soot] which results in increased expression of FECH mRNA (PMID 34911549)
- [Air Pollutants results in increased abundance of [Ozone co-treated with Soot]] which results in increased expression of FEN1 mRNA (PMID 34911549)
- [Air Pollutants results in increased abundance of Ozone] which results in increased expression of FEN1 mRNA (PMID 27106289, 34911549)
- [Air Pollutants results in increased abundance of Particulate Matter] which results in decreased expression of FENDRR mRNA (PMID 29883952)
- [Air Pollutants results in increased abundance of [Ozone co-treated with Soot]] which results in decreased expression of FERMT2 mRNA (PMID 34911549)
- [Air Pollutants results in increased abundance of [Ozone co-treated with Soot]] which results in decreased expression of FERMT3 mRNA (PMID 34911549)
- [Air Pollutants results in increased abundance of [Ozone co-treated with Soot]] which results in increased expression of FETUB mRNA (PMID 34911549)
- [Air Pollutants results in increased abundance of Ozone] which results in increased expression of FETUB mRNA (PMID 34911549)
- [Air Pollutants results in increased abundance of Particulate Matter] which results in increased expression of FEZ1 mRNA (PMID 32579111)
- [Air Pollutants results in increased abundance of [Ozone co-treated with Soot]] which results in decreased expression of FFAR1 mRNA (PMID 34911549)
- [Air Pollutants results in increased abundance of [Ozone co-treated with Soot]] which results in increased expression of FFAR4 mRNA (PMID 34911549)
- [Air Pollutants results in increased abundance of Ozone] which results in increased expression of FFAR4 mRNA (PMID 34911549)
- [Air Pollutants results in increased abundance of [Ozone co-treated with Soot]] which results in increased expression of FGA mRNA (PMID 34911549)
- [Air Pollutants results in increased abundance of Ozone] which results in increased expression of FGB mRNA (PMID 27106289)
- [Air Pollutants results in increased abundance of [Ozone co-treated with Soot]] which results in increased expression of FGD1 mRNA (PMID 34911549)
- [Air Pollutants results in increased abundance of Particulate Matter] which results in increased expression of FGD1 mRNA (PMID 32579111)
- [Air Pollutants results in increased abundance of [Ozone co-treated with Soot]] which results in decreased expression of FGD2 mRNA (PMID 34911549)
- [Air Pollutants results in increased abundance of Particulate Matter] which results in increased expression of FGD3 mRNA (PMID 34356074)
- [Air Pollutants results in increased abundance of Ozone] which results in decreased expression of FGD4 mRNA (PMID 27106289)
- [Air Pollutants results in increased abundance of Soot] which results in increased expression of FGD4 mRNA (PMID 34911549)
- [Air Pollutants results in increased abundance of [Ozone co-treated with Soot]] which results in decreased expression of FGD5 mRNA (PMID 34911549)
- [Air Pollutants results in increased abundance of Ozone] which results in decreased expression of FGD5 mRNA (PMID 27106289, 34911549)
- [Air Pollutants results in increased abundance of Particulate Matter] which results in decreased expression of FGD5 mRNA (PMID 29883952)
- [Air Pollutants results in increased abundance of [Ozone co-treated with Soot]] which results in decreased expression of FGF1 mRNA (PMID 34911549)
- [Air Pollutants results in increased abundance of [Ozone co-treated with Soot]] which results in decreased expression of FGF10 mRNA (PMID 34911549)
- [Air Pollutants results in increased abundance of Ozone] which results in decreased expression of FGF10 mRNA (PMID 34911549)
- [Air Pollutants results in increased abundance of [Ozone co-treated with Soot]] which results in increased expression of FGF13 mRNA (PMID 34911549)
- [Air Pollutants results in increased abundance of Ozone] which results in decreased expression of FGF14 mRNA (PMID 27106289)
- [Air Pollutants results in increased abundance of Ozone] which results in increased expression of FGF2 mRNA (PMID 27106289)
- [Air Pollutants results in increased abundance of Particulate Matter] which results in increased expression of FGF22 mRNA (PMID 34416640)
- [Air Pollutants results in increased abundance of [Ozone co-treated with Soot]] which results in increased expression of FGFBP1 mRNA (PMID 34911549)
- [Air Pollutants results in increased abundance of Ozone] which affects the expression of FGFBP1 mRNA (PMID 34911549)
- [Air Pollutants results in increased abundance of [Ozone co-treated with Soot]] which results in decreased expression of FGFR1 mRNA (PMID 34911549)
- [Air Pollutants results in increased abundance of Particulate Matter] which results in decreased expression of FGFR1 mRNA (PMID 29883952)
- [Air Pollutants results in increased abundance of [Ozone co-treated with Soot]] which results in decreased expression of FGFR3 mRNA (PMID 34911549)
- [Air Pollutants results in increased abundance of Soot] which results in decreased expression of FGFR3 mRNA (PMID 34911549)
- [Air Pollutants results in increased abundance of [Ozone co-treated with Soot]] which results in decreased expression of FGFR4 mRNA (PMID 34911549)
- [Air Pollutants results in increased abundance of Ozone] which results in decreased expression of FGFR4 mRNA (PMID 34911549)
- [Air Pollutants results in increased abundance of [Ozone co-treated with Soot]] which results in increased expression of FGG mRNA (PMID 34911549)
- [Air Pollutants results in increased abundance of Ozone] which results in increased expression of FGG mRNA (PMID 27106289)
- [Air Pollutants results in increased abundance of [Ozone co-treated with Soot]] which results in increased expression of FGL1 mRNA (PMID 34911549)
- [Air Pollutants results in increased abundance of Ozone] which results in increased expression of FGL1 mRNA (PMID 27106289, 34911549)
- [Air Pollutants results in increased abundance of Soot] which results in increased expression of FGL2 mRNA (PMID 34911549)
- [Air Pollutants results in increased abundance of Particulate Matter] which results in increased expression of FGR mRNA (PMID 36008994)
- [Air Pollutants results in increased abundance of Soot] which results in increased expression of FGR mRNA (PMID 34911549)
- [Air Pollutants results in increased abundance of Particulate Matter] which results in increased expression of FHIP2B mRNA (PMID 32579111)
- [Air Pollutants results in increased abundance of [Ozone co-treated with Soot]] which results in decreased expression of FHL1 mRNA (PMID 34911549)
- [Air Pollutants results in increased abundance of Particulate Matter] which results in decreased expression of FHL1 mRNA (PMID 33241196)
- [Air Pollutants results in increased abundance of [Ozone co-treated with Soot]] which results in increased expression of FHL3 mRNA (PMID 34911549)
- [Air Pollutants results in increased abundance of [Ozone co-treated with Soot]] which results in decreased expression of FHOD1 mRNA (PMID 34911549)
- [Air Pollutants results in increased abundance of [Ozone co-treated with Soot]] which results in decreased expression of FIBIN mRNA (PMID 34911549)
- [Air Pollutants results in increased abundance of Ozone] which results in decreased expression of FIBIN mRNA (PMID 27106289, 34911549)
- [Air Pollutants results in increased abundance of Ozone] which results in increased expression of FIG4 mRNA (PMID 34911549)
- [Air Pollutants results in increased abundance of [Ozone co-treated with Soot]] which results in increased expression of FIGNL1 mRNA (PMID 34911549)
- [Air Pollutants results in increased abundance of Ozone] which results in increased expression of FIGNL1 mRNA (PMID 27106289, 34911549)
- [Air Pollutants results in increased abundance of Particulate Matter] which results in decreased expression of FIGNL2 mRNA (PMID 34356074)
- [Air Pollutants results in increased abundance of Particulate Matter] which results in decreased expression of FITM1 mRNA (PMID 29883952)
- [Air Pollutants results in increased abundance of [Ozone co-treated with Soot]] which results in increased expression of FKBP11 mRNA (PMID 34911549)
- [Air Pollutants results in increased abundance of Ozone] which results in increased expression of FKBP11 mRNA (PMID 34911549)
- [Air Pollutants results in increased abundance of Particulate Matter] which results in increased expression of FKBP11 mRNA (PMID 34356074)
- [Air Pollutants results in increased abundance of Particulate Matter] which results in increased expression of FKBP3 mRNA (PMID 32579111)
- [Air Pollutants results in increased abundance of [Ozone co-treated with Soot]] which results in increased expression of FKBP5 mRNA (PMID 34911549)
- [Air Pollutants results in increased abundance of Ozone] which results in increased expression of FKBP5 mRNA (PMID 34911549)
- [Air Pollutants results in increased abundance of Soot] which results in increased expression of FKBP5 mRNA (PMID 34911549)
- [Air Pollutants results in increased abundance of Particulate Matter] which results in increased expression of FKTN mRNA (PMID 29883952)
- [Air Pollutants results in increased abundance of [Ozone co-treated with Soot]] which results in increased expression of FLACC1 mRNA (PMID 34911549)
- [Air Pollutants results in increased abundance of Ozone] which results in increased expression of FLACC1 mRNA (PMID 34911549)
- [Air Pollutants results in increased abundance of Particulate Matter] which results in increased expression of FLAD1 mRNA (PMID 32579111)
- [Air Pollutants results in increased abundance of [Ozone co-treated with Soot]] which results in decreased expression of FLCN mRNA (PMID 34911549)
- [Air Pollutants results in increased abundance of [Ozone co-treated with Soot]] which results in decreased expression of FLI1 mRNA (PMID 34911549)
- [Air Pollutants results in increased abundance of Particulate Matter] which results in increased expression of FLII mRNA (PMID 32579111)
- [Air Pollutants results in increased abundance of Particulate Matter] which results in increased expression of FLNA mRNA (PMID 32579111)
- [Air Pollutants results in increased abundance of Particulate Matter] which results in increased expression of FLNC mRNA (PMID 34356074)
- [Air Pollutants results in increased abundance of Particulate Matter] which results in increased expression of FLRT1 mRNA (PMID 32579111)
- [Air Pollutants results in increased abundance of [Ozone co-treated with Soot]] which results in decreased expression of FLRT2 mRNA (PMID 34911549)
- [Air Pollutants results in increased abundance of Ozone] which results in decreased expression of FLRT2 mRNA (PMID 34911549)
- [Air Pollutants results in increased abundance of Particulate Matter] which results in increased expression of FLRT2 mRNA (PMID 36008994)
- [Air Pollutants results in increased abundance of [Ozone co-treated with Soot]] which results in decreased expression of FLT1 mRNA (PMID 34911549)
- [Air Pollutants results in increased abundance of Ozone] which results in decreased expression of FLT1 mRNA (PMID 34911549)
- [Air Pollutants results in increased abundance of [Ozone co-treated with Soot]] which results in decreased expression of FLT3 mRNA (PMID 34911549)
- [Air Pollutants results in increased abundance of Ozone] which results in decreased expression of FLT3 mRNA (PMID 34911549)
- [Air Pollutants results in increased abundance of Ozone] which results in decreased expression of FLT3L mRNA (PMID 27106289)
- [Air Pollutants results in increased abundance of [Ozone co-treated with Soot]] which results in decreased expression of FLT4 mRNA (PMID 34911549)
- [Air Pollutants results in increased abundance of Ozone] which results in increased expression of FLVCR2 mRNA (PMID 34911549)
- [Air Pollutants results in increased abundance of Particulate Matter] which results in increased expression of FLYWCH1 mRNA (PMID 32579111)
- [Air Pollutants results in increased abundance of [Ozone co-treated with Soot]] which results in increased expression of FMN1 mRNA (PMID 34911549)
- [Air Pollutants results in increased abundance of Particulate Matter] which results in decreased expression of FMNL1 mRNA (PMID 29883952)
- [Air Pollutants results in increased abundance of Particulate Matter] which results in increased expression of FMNL1 mRNA (PMID 32579111)
- [Air Pollutants results in increased abundance of [Ozone co-treated with Soot]] which results in decreased expression of FMNL2 mRNA (PMID 34911549)
- [Air Pollutants results in increased abundance of [Ozone co-treated with Soot]] which results in decreased expression of FMNL3 mRNA (PMID 34911549)
- [Air Pollutants results in increased abundance of [Ozone co-treated with Soot]] which results in decreased expression of FMO1 mRNA (PMID 34911549)
- [Air Pollutants results in increased abundance of Ozone] which results in decreased expression of FMO1 mRNA (PMID 34911549)
- [Air Pollutants results in increased abundance of [Ozone co-treated with Soot]] which results in decreased expression of FMO2 mRNA (PMID 34911549)
- [Air Pollutants results in increased abundance of Ozone] which affects the expression of FMO2 mRNA (PMID 34911549)
- [Air Pollutants results in increased abundance of Ozone] which results in decreased expression of FMO3 mRNA (PMID 34911549)
- [Air Pollutants results in increased abundance of [Ozone co-treated with Soot]] which results in increased expression of FN1 mRNA (PMID 34911549)
- [Air Pollutants results in increased abundance of Ozone] which results in increased expression of FN1 mRNA (PMID 34911549)
- [Air Pollutants results in increased abundance of Ozone] which results in decreased expression of FN3K mRNA (PMID 34911549)
- [Air Pollutants results in increased abundance of Particulate Matter] which results in increased expression of FNBP1L mRNA (PMID 36008994)
- [Air Pollutants results in increased abundance of [Ozone co-treated with Soot]] which results in decreased expression of FNBP4 mRNA (PMID 34911549)
- [Air Pollutants results in increased abundance of [Ozone co-treated with Soot]] which results in decreased expression of FNDC1 mRNA (PMID 34911549)
- [Air Pollutants results in increased abundance of Ozone] which results in decreased expression of FNDC1 mRNA (PMID 27106289)
- [Air Pollutants results in increased abundance of Ozone] which results in decreased expression of FNDC5 mRNA (PMID 34911549)
- [Air Pollutants results in increased abundance of Particulate Matter] which results in increased expression of FNTB mRNA (PMID 32579111)
- [Air Pollutants results in increased abundance of Ozone] which results in decreased expression of FOLH1 mRNA (PMID 34911549)
- [Air Pollutants results in increased abundance of Particulate Matter] which results in decreased expression of FOS mRNA (PMID 39002939)
- [Air Pollutants results in increased abundance of Particulate Matter] which results in increased expression of FOS mRNA (PMID 20932730)
- [Air Pollutants results in increased abundance of Particulate Matter] which results in decreased expression of FOSB mRNA (PMID 39002939)
- [Air Pollutants results in increased abundance of [Ozone co-treated with Soot]] which results in increased expression of FOSL1 mRNA (PMID 34911549)
- [Air Pollutants results in increased abundance of Ozone] which results in increased expression of FOSL1 mRNA (PMID 27106289, 34911549)
- [Air Pollutants results in increased abundance of Particulate Matter] which results in decreased expression of FOSL2 mRNA (PMID 32780721)
- [Air Pollutants results in increased abundance of [Ozone co-treated with Soot]] which results in increased expression of FOXA2 mRNA (PMID 34911549)
- [Air Pollutants results in increased abundance of Particulate Matter] which results in decreased expression of FOXC1 mRNA (PMID 29883952)
- [Air Pollutants results in increased abundance of Particulate Matter] which results in increased expression of FOXC2 mRNA (PMID 34327871)
- [Air Pollutants results in increased abundance of [Ozone co-treated with Soot]] which results in decreased expression of FOXF1 mRNA (PMID 34911549)
- [Air Pollutants results in increased abundance of Ozone] which results in decreased expression of FOXF1 mRNA (PMID 34911549)
- [Air Pollutants results in increased abundance of Particulate Matter] which results in decreased expression of FOXF1 mRNA (PMID 39002939)
- [Air Pollutants results in increased abundance of Particulate Matter] which results in increased expression of FOXG1 mRNA (PMID 34356074)
- [Air Pollutants results in increased abundance of [Ozone co-treated with Soot]] which results in increased expression of FOXJ1 mRNA (PMID 34911549)
- [Air Pollutants results in increased abundance of Particulate Matter] which results in increased expression of FOXJ2 mRNA (PMID 32579111)
- [Air Pollutants results in increased abundance of [Ozone co-treated with Soot]] which results in decreased expression of FOXK1 mRNA (PMID 34911549)
- [Air Pollutants results in increased abundance of Particulate Matter] which results in increased expression of FOXK1 mRNA (PMID 32579111)
- [Air Pollutants results in increased abundance of [Ozone co-treated with Soot]] which results in increased expression of FOXM1 mRNA (PMID 34911549)
- [Air Pollutants results in increased abundance of Ozone] which results in increased expression of FOXM1 mRNA (PMID 27106289, 34911549)
- [Air Pollutants results in increased abundance of Particulate Matter] which results in decreased expression of FOXM1 mRNA (PMID 36008994)
- [Air Pollutants results in increased abundance of [Ozone co-treated with Soot]] which results in increased expression of FOXN4 mRNA (PMID 34911549)
- [Air Pollutants results in increased abundance of Ozone] which results in increased expression of FOXN4 mRNA (PMID 34911549)
- [Air Pollutants results in increased abundance of [Ozone co-treated with Soot]] which results in decreased expression of FOXO1 mRNA (PMID 34911549)
- [Air Pollutants results in increased abundance of Ozone] which results in decreased expression of FOXO1 mRNA (PMID 34911549)
- [Air Pollutants results in increased abundance of [Ozone co-treated with Soot]] which results in decreased expression of FOXO3 mRNA (PMID 34911549)
- [Air Pollutants results in increased abundance of Particulate Matter] which results in increased expression of FOXO3 mRNA (PMID 32579111)
- [Air Pollutants results in increased abundance of [Ozone co-treated with Soot]] which results in decreased expression of FOXO4 mRNA (PMID 34911549)
- [Air Pollutants results in increased abundance of Ozone] which results in decreased expression of FOXP1 mRNA (PMID 27106289)
- [Air Pollutants results in increased abundance of Ozone] which results in increased expression of FOXP2 mRNA (PMID 27106289)
- [Air Pollutants results in increased abundance of [Ozone co-treated with Soot]] which results in increased expression of FOXQ1 mRNA (PMID 34911549)
- [Air Pollutants results in increased abundance of Ozone] which results in increased expression of FOXQ1 mRNA (PMID 34911549)
- [Air Pollutants results in increased abundance of [Ozone co-treated with Soot]] which results in decreased expression of FPR1 mRNA (PMID 34911549)
- [Air Pollutants results in increased abundance of Ozone] which results in increased expression of FPR1 mRNA (PMID 34911549)
- [Air Pollutants results in increased abundance of Soot] which results in increased expression of FPR1 mRNA (PMID 34911549)
- [Air Pollutants results in increased abundance of Soot] which results in increased expression of FPR2 mRNA (PMID 34911549)
- [Air Pollutants results in increased abundance of [Ozone co-treated with Soot]] which results in increased expression of FRA10AC1 mRNA (PMID 34911549)
- [Air Pollutants results in increased abundance of [Ozone co-treated with Soot]] which results in decreased expression of FRAS1 mRNA (PMID 34911549)
- [Air Pollutants results in increased abundance of Ozone] which results in decreased expression of FRAS1 mRNA (PMID 34911549)
- [Air Pollutants results in increased abundance of [Ozone co-treated with Soot]] which results in increased expression of FRAT2 mRNA (PMID 34911549)
- [Air Pollutants results in increased abundance of Ozone] which results in increased expression of FREM1 mRNA (PMID 27106289)
- [Air Pollutants results in increased abundance of Particulate Matter] which results in increased expression of FREM1 mRNA (PMID 29883952)
- [Air Pollutants results in increased abundance of [Ozone co-treated with Soot]] which results in decreased expression of FREM2 mRNA (PMID 34911549)
